Sv2c (MGI:MGI:1922459)
Organism: Mus musculus
Type: Gene Ontology causal activity model

Annotated activities:
- Sv2c acts causally upstream of or within chemical synaptic transmission [PMID 12687700]
Other statements:
- Sv2c (located in synaptic vesicle) [PMID 12687700]